Reaction: 9-ribosyl-trans-zeatin + Oxidized flavoprotein + H2O = N(6)-(Delta(2)-isopentenyl)adenosine + Reduced flavoprotein + O2
Not balanced or not checked.
Compounds:
- 9-ribosyl-trans-zeatin (MNXM2871; chebi:71693), C15H21N5O5, charge 0, SMILES C/C(=C\CNC1=NC=NC2=C1N=CN2[C@@H]1O[C@H](CO)[C@@H](O)[C@H]1O)CO
- Oxidized flavoprotein (MNXM729105; seedM:cpd12264)
- H2O (WATER; mnx:WATER), H2O, charge 0, SMILES [H]O[H]
- N(6)-(Delta(2)-isopentenyl)adenosine (MNXM3661; chebi:62881), C15H21N5O4, charge 0, SMILES CC(C)=CCNC1=NC=NC2=C1N=CN2[C@@H]1O[C@H](CO)[C@@H](O)[C@H]1O
- Reduced flavoprotein (MNXM728241; seedM:cpd12238)
- O2 (MNXM735438; chebi:15379), O2, charge 0, SMILES O=O

The same reaction in each source database:
- ModelSEED: O2 + Reduced flavoprotein + Isopentenyl adenosine = H2O + Oxidized flavoprotein + trans-Zeatin riboside

Names: R08066

Source identifiers: ModelSEED rxn15715
MetaNetX MNXR173545
